Organism: Homo sapiens
Source: CORUM
Cell line: HEK293T cells, H4 cells
Purification: coimmunoprecipitation; western blot
Reference: PMID 32296178

Subunits (2):
- MAPT (microtubule associated protein tau): Microtubule-associated protein tau
- LRP1 (LDL receptor related protein 1): Prolow-density lipoprotein receptor-related protein 1

Complex: LRP1-MAPT complex
The low-density lipoprotein receptor-related protein 1 (LRP1) controls the endocytosis of TAU/MAPT and its subsequent spread. Knockdown of LRP1 significantly reduced TAU uptake in H4 neuroglioma cells and in induced pluripotent stem cell-derived neurons. The interaction between TAU and LRP1 is mediated by lysine residues in the microtubule-binding repeat region of TAU (PMID: 32296178).
Synonyms: LRP1-TAU complex
Functions: receptor-mediated endocytosis; tau protein binding; low-density lipoprotein particle receptor binding
Disease: Tau has a central role in the pathogenesis of several forms of dementia known as tauopathies-including Alzheimer's disease, frontotemporal dementia and chronic traumatic encephalopathy1 (PMID: 32296178).
Drugs: Flortaucipir F 18 is the only approved PET tracer compound for the visualisation of tau aggregation (PMID: 37330290). It binds to paired helical filaments of tau in aging and Alzheimer's disease (PMID: 30704514).
